gibberellin inactivation II (methylation)

Organism: Arabidopsis thaliana
Source: AraCyc PMN 17

Identifier: PWY-6477
Pathway class: Gibberellin Degradation; Gibberellin Inactivation; Metabolic Clusters
Linked pathways: gibberellin A9 -> gibberellin biosynthesis I (non C-3, non C-13 hydroxylation); gibberellin A34 -> gibberellin inactivation I (2β-hydroxylation); gibberellin A4 -> gibberellin biosynthesis I (non C-3, non C-13 hydroxylation); gibberellin A20 -> gibberellin biosynthesis III (early C-13 hydroxylation)
References: PMID 17220201, 5638147, 12475622, 12226326, 19560174, 16193045

Summary:
Supporting evidence for this pathway in Arabidopsis thaliana col: Enzyme(s) that catalyzes one or more of the key reactions in this pathway were predicted in Arabidopsis thaliana col. Summary from MetaCyc: General Background At the time of this review, over 130 fully characterized gibberellins (starting with GA1 [PMID 5638147]) have been identified in more than a hundred vascular plant species, seven bacteria and seven fungi [PMID 11986764]. Of these gibberellins only a few have biological activity. Many of the GAs identified early in the history of the discovery of these hormones are the ones which possess the highest biological activity. These include GA1, GA3, GA4, GA5, GA6 and GA7. GA1 is the most active GA for stem elongation in Zea mays and Pisum sativum, while GA4 is the most active GA in Cucurbitaceae and in Arabidopsis thaliana. GA3 (gibberellic acid), on the other hand, has been identified in more than 40 plants and is the major GA in the fungus Gibberella fujikuroi. GA3 is used commercially to promote seed germination, stem elongation and fruit growth [PMID 12475622]. Gibberellins are diterpenes which, in higher plants, are synthesized in the plastids from glyceraldehyde-3-phosphate and pyruvate via the isopentenyl diphosphate (IPP). They all have either 19 or 20 carbon units grouped into either four or five ring systems (see gibberellin A12 and gibberellin A9, respectively). Active gibberellins show many physiological effects, each depending on the type of gibberellin present as well as the species of plant. Some of the physiological processes stimulated by gibberellins are: i) stimulation of stem elongation by stimulating cell division and elongation, ii) stimulation of bolting/flowering in response to long days, iii) interruption of seed dormancy in plants requiring stratification or light to induce germination, iv) stimulation of enzyme production (α-amylases) in germinating cereal grains for mobilization of seed reserves, v) induction of maleness in dioecious flowers (sex expression), vi) parthenocarpic (seedless) fruit development, and vii) delay of senescence in leaves and citrus fruits. Given the important roles that GAs play in plant growth and development, several levels of regulation are used to carefully control the level and types of bioactive GAs present in various tissues. Direct chemical modifications to gibberellins including oxidation (see gibberellin inactivation I (2β-hydroxylation), ([PMID 12481092, 10200325], et al.)), epoxidation (see gibberellin inactivation III (epoxidation)) and methylation (this pathway) [PMID 17220201] may be used to reduce the levels of bioactive GAs. About This Pathway Gibberellin methylation is believed to inactivate bioactive GAs and to lead to their further catabolism [PMID 17220201]. The existence of this pathway is supported by the identification of two enzymes from Arabidopsis, GAMT1 and GAMT2, that can catalyze GA methylation in vitro [PMID 17220201]. Although no methylated forms of GA have been detected in Arabidopsis plants to date, over-expression of the enzymes reduced the levels of active GAs while a gamt1 gamt2 double mutant had elevated levels of bioactive GAs arguing that these enzymes do play a role in gibberellin metabolism in vivo. In addition, there is evidence for the existence of methylated GAs as these have been observed in at least one plant species, namely, the fern Lygodium circinatum [PMID 12226326]. Although gibberellins are produced by a number of fungi (for example, see gibberellin biosynthesis IV (Gibberella fujikuroi)) and bacteria, there is no evidence to date of GA methyl ester formation in these species, and it may be unlikely to occur in organisms where GA does not play a role as an endogenous signaling molecule that needs to be selectively inactivated [PMID 19560174]. Several lines of evidence suggest that GA methyl esters are not biologically active. Importantly, direct application of exogenous GA methyl esters are not nearly as effective at inducing GA-mediated biological responses as non-methylated GAs in several plant species including Arabidopsis thaliana [PMID 9701576]. In addition, the putative GA receptor in rice, GID1, does not bind to GA methyl esters significantly [PMID 16193045]. On the other hand, in some assays, methyl or dimethyl-GAs appear to cause biological responses [PMID 12226326]. It is possible that specific GA methyl esters will have different biological activities in different species. The role of GA methylation in various plant processes will also depend on the tissues and organs in which this process occurs. In Arabidopsis, expression of the two GA carboxymethyl transferases is largely limited to siliques during the later stages of development indicating that methylation of GAs might play a limited role in other GA-regulated processes that occur in other organs or in different developmental stages [PMID 17220201]. Additional studies on different plant species will reveal if expression during seed development is a generalized trend or if this expression pattern is limited to Arabidopsis thaliana. Several other plant hormones including jasmonic acid and salicylic acid may be reversibly methylated and later demethylated to be reactivated. There is no evidence to date that GA methyl esters can be cleaved by methylesterases, but, it is interesting to note that the GID1 receptor in rice is part of the superfamily that includes the methyl salicylate and methyl jasmonate methylesterases [PMID 17220201, 16193045].

Reactions in order:
1. S-adenosyl-L-methionine + gibberellin A20 => methyl gibberellin A20 + S-adenosyl-L-homocysteine (EC 2.1.1; RXN-11360)
   enzyme: enzyme, encoded by AT4G26460
   enzyme: GA20 carboxyl methyltransferase, encoded by GAMT1 (AT4G26420); evidence: PMID 17220201. Note: The GAMT1 enzyme, a member of the SABATH family of carboxyl methyltransferases, is involved in methylating several gibberellins (GAs) that belong to an important class of plant hormones [PMID 17220201]. In vitro experiments demonstrate that this enzyme can add a methyl group to the free carboxyl group at position 7 on gibberellins that are hydroxylated at position C13 (such as gibberellin A20) and those that are not (such as gibberellin A4). It has its lowest Km with gibberellin A4, but it also appears to work well with gibberellin A9, and has only a slightly lower Kcat / Km with this substrate [PMID 17220201]. GAMT1 transcript expression is largely limited to the later stages of silique development in Arabidopsis plants, indicating that this enzyme may be active during seed development [PMID 17220201]. Mutant analyses confirm an in vivo role for GAMT1 in gibberellin metabolism. Plants over-expressing GAMT1 have reduced levels of C-13 hydroxylated and non-hydroxylated GAs, and they are dwarfed and largely sterile, consistent with reduced levels of endogenous GAs. In addition, a double mutant that lacks GAMT1 and its close homolog GAMT2 has elevated levels of bioactive gibberellin A4 and gibberellin A1 in its siliques. Althought the GAMT1 and GAMT2 proteins are quite similar (59% amino acid identity), it is possible that they play specialized roles in planta. For instance, Arabidopsis plants over-expressing the GAMT1 gene had a more pronounced reduction in the level of a greater number of different gibberellins than plants over-expressing GAMT2 [PMID 17220201].
2. S-adenosyl-L-methionine + gibberellin A34 => methyl gibberellin A34 + S-adenosyl-L-homocysteine (EC 2.1.1; RXN-11384)
   enzyme: GA4 carboxyl methyltransferase, encoded by GAMT2 (AT5G56300); evidence: PMID 17220201. Note: The GAMT2 enzyme, a member of the SABATH family of carboxyl methyltransferases, is involved in methylating several gibberellins (GAs) that belong to an important class of plant hormones [PMID 17220201]. In vitro experiments demonstrate that this enzyme can add a methyl group to the free carboxyl group at position 7 on gibberellins that are hydroxylated at position C13 (such as gibberellin A1) and those that are not (such as gibberellin A4). It has its lowest Km with gibberellin A9, but it also appears to work well with gibberellin A4 and has a lower Kcat / Km with this substrate [PMID 17220201] It also had a high level of activity with GA34. GAMT2 transcript expression is largely limited to the later stages of silique development in Arabidopsis plants, indicating that this enzyme may be active during seed development [PMID 17220201]. Mutant analyses confirm an in vivo role for GAMT2 in gibberellin metabolism. Plants over-expressing GAMT2 have reduced levels of the bioactive gibberellin A4, and they are dwarfed and largely sterile, consistent with reduced levels of endogenous GAs. In addition, a double mutant that lacks GAMT2 and its close homolog GAMT1 has elevated levels of bioactive gibberellin A4 and gibberellin A1 in its siliques [PMID 17220201]. Althought the GAMT1 and GAMT2 proteins are quite similar (59% amino acid identity), it is possible that they play specialized roles in planta. For instance, Arabidopsis plants over-expressing the GAMT1 gene had a more pronounced reduction in the level of a greater number of different gibberellins than plants over-expressing GAMT2 [PMID 17220201].
3. S-adenosyl-L-methionine + gibberellin A9 => methyl gibberellin A9 + S-adenosyl-L-homocysteine (EC 2.1.1.275; RXN-11358)
   enzyme: gibberellin A9 O-methyltransferase, encoded by AT4G26460
   enzyme: GA9 carboxyl methyltransferase, encoded by GAMT2 (AT5G56300); evidence: PMID 17220201. Note: The GAMT2 enzyme, a member of the SABATH family of carboxyl methyltransferases, is involved in methylating several gibberellins (GAs) that belong to an important class of plant hormones [PMID 17220201]. In vitro experiments demonstrate that this enzyme can add a methyl group to the free carboxyl group at position 7 on gibberellins that are hydroxylated at position C13 (such as gibberellin A1) and those that are not (such as gibberellin A4). It has its lowest Km with gibberellin A9, but it also appears to work well with gibberellin A4 and has a lower Kcat / Km with this substrate [PMID 17220201] It also had a high level of activity with GA34. GAMT2 transcript expression is largely limited to the later stages of silique development in Arabidopsis plants, indicating that this enzyme may be active during seed development [PMID 17220201]. Mutant analyses confirm an in vivo role for GAMT2 in gibberellin metabolism. Plants over-expressing GAMT2 have reduced levels of the bioactive gibberellin A4, and they are dwarfed and largely sterile, consistent with reduced levels of endogenous GAs. In addition, a double mutant that lacks GAMT2 and its close homolog GAMT1 has elevated levels of bioactive gibberellin A4 and gibberellin A1 in its siliques [PMID 17220201]. Althought the GAMT1 and GAMT2 proteins are quite similar (59% amino acid identity), it is possible that they play specialized roles in planta. For instance, Arabidopsis plants over-expressing the GAMT1 gene had a more pronounced reduction in the level of a greater number of different gibberellins than plants over-expressing GAMT2 [PMID 17220201].
   enzyme: GA9 carboxyl methyltransferase, encoded by GAMT1 (AT4G26420); activated by ammonium, K+; inhibited by Cu2+, Fe3+, Zn2+, Fe2+; evidence: PMID 17220201. Note: The GAMT1 enzyme, a member of the SABATH family of carboxyl methyltransferases, is involved in methylating several gibberellins (GAs) that belong to an important class of plant hormones [PMID 17220201]. In vitro experiments demonstrate that this enzyme can add a methyl group to the free carboxyl group at position 7 on gibberellins that are hydroxylated at position C13 (such as gibberellin A20) and those that are not (such as gibberellin A4). It has its lowest Km with gibberellin A4, but it also appears to work well with gibberellin A9, and has only a slightly lower Kcat / Km with this substrate [PMID 17220201]. GAMT1 transcript expression is largely limited to the later stages of silique development in Arabidopsis plants, indicating that this enzyme may be active during seed development [PMID 17220201]. Mutant analyses confirm an in vivo role for GAMT1 in gibberellin metabolism. Plants over-expressing GAMT1 have reduced levels of C-13 hydroxylated and non-hydroxylated GAs, and they are dwarfed and largely sterile, consistent with reduced levels of endogenous GAs. In addition, a double mutant that lacks GAMT1 and its close homolog GAMT2 has elevated levels of bioactive gibberellin A4 and gibberellin A1 in its siliques. Althought the GAMT1 and GAMT2 proteins are quite similar (59% amino acid identity), it is possible that they play specialized roles in planta. For instance, Arabidopsis plants over-expressing the GAMT1 gene had a more pronounced reduction in the level of a greater number of different gibberellins than plants over-expressing GAMT2 [PMID 17220201].
4. S-adenosyl-L-methionine + gibberellin A4 => methyl gibberellin A4 + S-adenosyl-L-homocysteine (EC 2.1.1.276; RXN-11359)
   enzyme: gibberellin A4 carboxyl methyltransferase, encoded by AT4G26460
   enzyme: GA4 carboxyl methyltransferase, encoded by GAMT2 (AT5G56300); activated by Cu2+, Zn2+; inhibited by Fe3+; evidence: PMID 17220201. Note: The GAMT2 enzyme, a member of the SABATH family of carboxyl methyltransferases, is involved in methylating several gibberellins (GAs) that belong to an important class of plant hormones [PMID 17220201]. In vitro experiments demonstrate that this enzyme can add a methyl group to the free carboxyl group at position 7 on gibberellins that are hydroxylated at position C13 (such as gibberellin A1) and those that are not (such as gibberellin A4). It has its lowest Km with gibberellin A9, but it also appears to work well with gibberellin A4 and has a lower Kcat / Km with this substrate [PMID 17220201] It also had a high level of activity with GA34. GAMT2 transcript expression is largely limited to the later stages of silique development in Arabidopsis plants, indicating that this enzyme may be active during seed development [PMID 17220201]. Mutant analyses confirm an in vivo role for GAMT2 in gibberellin metabolism. Plants over-expressing GAMT2 have reduced levels of the bioactive gibberellin A4, and they are dwarfed and largely sterile, consistent with reduced levels of endogenous GAs. In addition, a double mutant that lacks GAMT2 and its close homolog GAMT1 has elevated levels of bioactive gibberellin A4 and gibberellin A1 in its siliques [PMID 17220201]. Althought the GAMT1 and GAMT2 proteins are quite similar (59% amino acid identity), it is possible that they play specialized roles in planta. For instance, Arabidopsis plants over-expressing the GAMT1 gene had a more pronounced reduction in the level of a greater number of different gibberellins than plants over-expressing GAMT2 [PMID 17220201].
   enzyme: GA4 carboxyl methyltransferase, encoded by GAMT1 (AT4G26420); evidence: PMID 17220201. Note: The GAMT1 enzyme, a member of the SABATH family of carboxyl methyltransferases, is involved in methylating several gibberellins (GAs) that belong to an important class of plant hormones [PMID 17220201]. In vitro experiments demonstrate that this enzyme can add a methyl group to the free carboxyl group at position 7 on gibberellins that are hydroxylated at position C13 (such as gibberellin A20) and those that are not (such as gibberellin A4). It has its lowest Km with gibberellin A4, but it also appears to work well with gibberellin A9, and has only a slightly lower Kcat / Km with this substrate [PMID 17220201]. GAMT1 transcript expression is largely limited to the later stages of silique development in Arabidopsis plants, indicating that this enzyme may be active during seed development [PMID 17220201]. Mutant analyses confirm an in vivo role for GAMT1 in gibberellin metabolism. Plants over-expressing GAMT1 have reduced levels of C-13 hydroxylated and non-hydroxylated GAs, and they are dwarfed and largely sterile, consistent with reduced levels of endogenous GAs. In addition, a double mutant that lacks GAMT1 and its close homolog GAMT2 has elevated levels of bioactive gibberellin A4 and gibberellin A1 in its siliques. Althought the GAMT1 and GAMT2 proteins are quite similar (59% amino acid identity), it is possible that they play specialized roles in planta. For instance, Arabidopsis plants over-expressing the GAMT1 gene had a more pronounced reduction in the level of a greater number of different gibberellins than plants over-expressing GAMT2 [PMID 17220201].

Genes (3): AT4G26460, GAMT1, GAMT2
